Myosin light polypeptide 6 (gene MYL6, UniProt P60660, HMDBP07824, locus 12q13.2); also called 17 kDa myosin light chain, LC17, MLC-3, Myosin light chain 3, Myosin light chain A3, Myosin light chain alkali 3, Smooth muscle and nonmuscle myosin light chain alkali 6

Organism: Homo sapiens
General function: Involved in calcium ion binding
Specific function: Regulatory light chain of myosin. Does not bind calcium

Associated metabolites
Calcium

Gene Ontology
Function: ion binding; cation binding; metal ion binding; binding; calcium ion binding

References
PMID 15489334, PMID 19608861, PMID 18083107, PMID 11436981, PMID 2722814, PMID 2304459, PMID 8188229